Automatic matches of the figure's words to Homo sapiens gene names (unchecked): MYB, NOTCH4, FOXJ1, NOTCH3, NOTCH1, NOTCH2

Caption: Myb directs a program in an “intermediate progenitor” P63− cell that is required to permit a cell to differentiate toward one of multiple cell lineages (ciliated, secretory, mucous) under the proper direction of Notch signaling and specific growth factors. A facultative secretory cell may use an independent pathway that is also reliant on Myb.
Paper: Myb permits multilineage airway epithelial cell differentiation. Jie-hong Pan, et al. Stem Cells. ;32(12):3245-3256. PMC4245327, F6
Pathway figure: Myb permits multilineage airway epithelial cell differentiation
